Interactions of UNC-34 Enabled With Rac GTPases and the NIK Kinase MIG-15 in Caenorhabditis elegans Axon Pathfinding and Neuronal Migration
Interactions of UNC-34 Enabled With Rac GTPases and the NIK Kinase MIG-15 in Caenorhabditis elegans Axon Pathfinding and Neuronal Migration. M. Afaq Shakir, et al. Genetics. 2006 Feb;172(2):893-913. PMC1456253, F11a

Models of Rac signaling in axon pathfinding and neuronal migration. (A) PDE ventral axon guidance. Three Rac pathways redundantly control PDE axon guidance. MIG-15 is in parentheses, indicating that MIG-15 might act upstream or downstream of the Racs. UNC-115 acts downstream of RAC-2 Rac. UNC-34 Ena acts in a redundant pathway parallel to the Racs. (B) AQR/PQR migration along their normal routes. The involvement of UNC-34 Ena and the Racs is similar to PDE axon guidance; however, MIG-15 NIK and UNC-115 abLIM are not involved in this process. (C) PQR direction of migration. Initial QL polarity and migration is governed by UNC-40 and DPY-19, and later PQR is polarized by a Wnt signal, which induces MAB-5 expression in PQR and subsequent posterior migration. MIG-15 acts upstream of MAB-5 and might be required for either or both of these polarity events. MIG-2 acts with MIG-15 in controlling PQR direction of migration (upstream or downstream), and another unidentified molecule (?) likely acts in parallel to MIG-2, as mig-2 mutations alone have no effect on PQR direction of migration. CED-10 Rac, RAC-2 Rac, UNC-73 Trio, UNC-34 Ena, and UNC-115 abLIM are not involved in PQR direction of migration.

Text mining of the figure suggests these Homo sapiens genes: RAC1, RHOG, RAC2, RFTN1, ABLIM1, RAC3, TRIO, SLC2A4RG
